Participants:
- dodecanoyl-CoA [lauroyl-CoA(4−)]: CHEBI:57375; formula C33H54N7O17P3S, charge -4; SMILES CCCCCCCCCCCC(=O)SCCNC(=O)CCNC(=O)[C@H](O)C(C)(C)COP(=O)([O-])OP(=O)([O-])OC[C@H]1O[C@@H](n2cnc3c(N)ncnc32)[C@H](O)[C@@H]1OP(=O)([O-])[O-]
- FAD [FAD(3−)]: CHEBI:57692; formula C27H30N9O15P2, charge -3; SMILES Cc1cc2nc3c(=O)[n-]c(=O)nc-3n(C[C@H](O)[C@H](O)[C@H](O)COP(=O)([O-])OP(=O)([O-])OC[C@H]3O[C@@H](n4cnc5c(N)ncnc54)[C@H](O)[C@@H]3O)c2cc1C
- H(+) [hydron]: CHEBI:15378; formula H, charge 1; SMILES [H+]
- (2E)-dodecenoyl-CoA [trans-dodec-2-enoyl-CoA(4−)]: CHEBI:57330; formula C33H52N7O17P3S, charge -4; SMILES CCCCCCCCC/C=C/C(=O)SCCNC(=O)CCNC(=O)[C@H](O)C(C)(C)COP(=O)([O-])OP(=O)([O-])OC[C@H]1O[C@@H](n2cnc3c(N)ncnc32)[C@H](O)[C@@H]1OP(=O)([O-])[O-]
- FADH2 [FADH2(2−)]: CHEBI:58307; formula C27H33N9O15P2, charge -2; SMILES Cc1cc2c(cc1C)N(C[C@H](O)[C@H](O)[C@H](O)COP(=O)([O-])OP(=O)([O-])OC[C@H]1O[C@@H](n3cnc4c(N)ncnc43)[C@H](O)[C@@H]1O)c1[nH]c(=O)[nH]c(=O)c1N2
Reaction SMILES (left to right): CCCCCCCCCCCC(=O)SCCNC(=O)CCNC(=O)[C@H](O)C(C)(C)COP(=O)([O-])OP(=O)([O-])OC[C@H]1O[C@@H](N2C=NC3=C2N=CN=C3N)[C@H](O)[C@@H]1OP(=O)([O-])[O-].CC1=CC2=C(C=C1C)N(C[C@H](O)[C@H](O)[C@H](O)COP(=O)([O-])OP(=O)([O-])OC[C@H]1O[C@@H](N3C=NC4=C3N=CN=C4N)[C@H](O)[C@@H]1O)C1=NC(=O)[N-]C(=O)C1=N2.[H+]>>CCCCCCCCC/C=C/C(=O)SCCNC(=O)CCNC(=O)[C@H](O)C(C)(C)COP(=O)([O-])OP(=O)([O-])OC[C@H]1O[C@@H](N2C=NC3=C2N=CN=C3N)[C@H](O)[C@@H]1OP(=O)([O-])[O-].CC1=CC2=C(C=C1C)N(C[C@H](O)[C@H](O)[C@H](O)COP(=O)([O-])OP(=O)([O-])OC[C@H]1O[C@@H](N3C=NC4=C3N=CN=C4N)[C@H](O)[C@@H]1O)C1=C(N2)C(=O)NC(=O)N1
Status: approved, chemically balanced.

These participants make up RHEA:31039: dodecanoyl-CoA + FAD + H(+) = (2E)-dodecenoyl-CoA + FADH2
Cross-references: Reactome R-HSA-77263.4; KEGG R03857
